Alcohol dehydrogenase class 4 mu/sigma chain (gene ADH7, UniProt P40394, HMDBP00783, locus 4q23-q24); also called Alcohol dehydrogenase class IV mu/sigma chain, Gastric alcohol dehydrogenase, Retinol dehydrogenase

Organism: Homo sapiens
EC: 1.1.1.105, 1.1.1.1, 1.1.1.66
Location: Cytoplasm
General function: Involved in zinc ion binding
Specific function: Could function in retinol oxidation for the synthesis of retinoic acid, a hormone important for cellular differentiation. Medium-chain (octanol) and aromatic (m-nitrobenzaldehyde) compounds are the best substrates. Ethanol is not a good substrate but at the high ethanol concentrations reached in the digestive tract, it plays a role in the ethanol oxidation and contributes to the first pass ethanol metabolism.
Domains: ADH_zinc_N (PF00107), ADH_N (PF08240)

Reactions:
Lansamide 3 = 3-hydroxy-1-methyl-4,5-diphenylpiperidine-2,6-dione (predicted data)
3-(4-methoxyphenyl)prop-2-en-1-ol = 3-(4-methoxyphenyl)prop-2-enal (predicted data)
Mollicellin D = 13-chloro-5,14-dihydroxy-7,12-dimethyl-6-(3-methylbut-2-en-1-yl)-10-oxo-2,9-dioxatricyclo[9.4.0.0³,⁸]pentadeca-1(15),3(8),4,6,11,13-hexaene-15-carbaldehyde (predicted data)
An alcohol + NAD = an aldehyde or ketone + NADH (experimental data)
Primary alcohol + NAD = Aldehyde + NADH+Hydrogen Ion (experimental data; R00623)
reaction R00754 (experimental data)
reaction R02124 (experimental data)
reaction R04880 (experimental data)
reaction R07105 (experimental data)
reaction R08281 (experimental data)
reaction R08306 (experimental data)
reaction R08310 (experimental data)
Demethoxyegonol = 3-[2-(2H-1,3-benzodioxol-5-yl)-1-benzofuran-5-yl]propanal (predicted data)

Associated metabolites:
NAD; NADH; Ethanol (PMID 16792560); Choline; Glycerol; NADP; NADPH; Vitamin A; 3,4-Dihydroxyphenylglycol; Acetaldehyde; Betaine aldehyde; Zinc; Retinal; Water; 9-cis-Retinal; 3,4-Dihydroxymandelaldehyde; 3a,7a-Dihydroxy-5b-cholestan-26-al; Hydrogen Ion; Chloral hydrate; 2,2,2-Trichloroethanol; Aldophosphamide; Alcophosphamide; 2-Phenyl-1,3-propanediol monocarbamate; 3-Carbamoyl-2-phenylpropionaldehyde; 4-Hydroxy-5-phenyltetrahydro-1,3-oxazin-2-one; 5-Phenyl-1,3-oxazinane-2,4-dione; Demethoxyegonol; Lansamide 3; Mollicellin D

Pathways:
Chemical carcinogenesis - DNA adducts (map05204); Drug metabolism - cytochrome P450 (map00982); fatty acid metabolism; Glycolysis / Gluconeogenesis (map00010); Metabolism of xenobiotics by cytochrome P450 (map00980); Retinol metabolism (map00830); Tyrosine metabolism (map00350)

Gene Ontology:
Biological process: response to ethanol; xenobiotic metabolic process; ethanol oxidation; retinol metabolic process; ethanol catabolic process; fatty acid omega-oxidation; response to bacterium; retinoic acid metabolic process; retinoid metabolic process
Cellular component: nucleolus; extracellular region; cytosol
Function: cation binding; catalytic activity; oxidoreductase activity; zinc ion binding; transition metal ion binding; binding; metal ion binding; ion binding
Molecular function: retinol binding; receptor antagonist activity; ethanol binding; aldehyde oxidase activity; retinol dehydrogenase activity; alcohol dehydrogenase activity, zinc-dependent; zinc ion binding; metal ion binding; NAD binding
Process: oxidation reduction; metabolic process

References:
PMID 14702039, PMID 15815621, PMID 15489334, PMID 7925371, PMID 8195208, PMID 7876191, PMID 8082805, PMID 7876099, PMID 8824810, PMID 1592118, PMID 7771649, PMID 9228021, PMID 10631979, PMID 12477932